Regulon: LexA regulon
Organism: Roseovarius sp. 217
Source: RegPrecise 3
Regulator type: Transcription factor
Regulation mode: repressor
Size: 11 genes in 9 operons
Method: comparative genomics reconstruction; positions are relative to the first gene's start codon
Biological process: SOS response
Effector: DNA damage
Regulator family: LexA
Regulator locus tag: ROS217_21392
Regulog: LexA - Rhodobacterales

Regulated operons:
Operon dnaE2
  Site: GAACAAAACTGGAAC at -46 (score 0.6)
  dnaE2 (ROS217_05784): DNA polymerase III alpha subunit (EC 2.7.7.7)
Operon uvrD
  Site: GAACAATCCCCGAAC at -56 (score 0.8)
  uvrD (ROS217_21917): ATP-dependent DNA helicase II
Operon imuB
  Site: GAACAAATAGAGAAC at -24 (score 0.8)
  imuB (ROS217_11166): DNA polymerase-like protein PA0670
Operon lexA
  Site: ACACAAAACGGGAAC at -58 (score -0.5)
  lexA (ROS217_21392): SOS-response repressor and protease LexA (EC 3.4.21.88)
Operon ruvC-ruvA-ruvB
  Site: GTTCCCGTTTCGTGC at -51 (score 5.2)
  ruvC (ROS217_22507): Crossover junction endodeoxyribonuclease RuvC (EC 3.1.22.4)
  ruvA (ROS217_22502): Holliday junction DNA helicase RuvA
  ruvB (ROS217_22497): Holliday junction DNA helicase RuvB
Operon uvrA
  Site: GTTCGCGCTCTGTTC at -82 (score 4.9)
  uvrA (ROS217_19127): Excinuclease ABC subunit A
Operon PF04055
  Site: GTTCTCTATATGTTC at 6 (score 5.1)
  PF04055 (ROS217_19572): Radical SAM domain protein
Operon recA
  Sites: GTTCTCTCTTTGTCC at -94 (score 4.9); GAACAAGAGGCGAAC at -66 (score 1)
  recA (ROS217_20887): Recombinase A
Operon PF06319
  Site: GTTCGTGGTTTGTTC at -26 (score 5)
  PF06319 (ROS217_03665): Transcription elongation factor
